Genome polyprotein (gene POL, UniProt Q6YMS3, HMDBP14411)

Organism: Dengue virus 3 Martinique/1243/1999
EC: 3.4.21.91, 3.6.1.15, 3.6.4.13, 2.1.1.56, 2.1.1.57, 2.7.7.48
Specific function: Plays a role in virus budding by binding to the cell membrane and gathering the viral RNA into a nucleocapsid that forms the core of a mature virus particle. During virus entry, may induce genome penetration into the host cytoplasm after hemifusion induced by the surface proteins. Can migrate to the cell nucleus where it modulates host functions. Overcomes the anti-viral effects of host EXOC1 by sequestering and degrading the latter through the proteasome degradation pathway.Inhibits RNA silencing by interfering with host Dicer.Prevents premature fusion activity of envelope proteins in trans-Golgi by binding to envelope protein E at pH6.0. After virion release in extracellular space, gets dissociated from E dimers.Acts as a chaperone for envelope protein E during intracellular virion assembly by masking and inactivating envelope protein E fusion peptide. prM is the only viral peptide matured by host furin in the trans-Golgi network probably to avoid catastrophic activation of the viral fusion activity in acidic Golgi compartment prior to virion release. prM-E cleavage is inefficient, and many virions are only partially matured. These uncleaved prM would play a role in immune evasion.May play a role in virus budding. Exerts cytotoxic effects by activating a mitochondrial apoptotic pathway through M ectodomain. May display a viroporin activity.Binds to host cell surface receptor and mediates fusion between viral and cellular membranes. Envelope protein is synthesized in the endoplasmic reticulum in the form of heterodimer with protein prM. They play a role in virion budding in the ER, and the newly formed immature particle is covered with 60 spikes composed of heterodimer between precursor prM and envelope protein E. The virion is transported to the Golgi apparatus where the low pH causes dissociation of PrM-E heterodimers and formation of E homodimers. prM-E cleavage is inefficient, and many virions are only partially matured. These uncleaved prM would play a role in immune evasion.Involved in immune evasion, pathogenesis and viral replication. Once cleaved off the polyprotein, is targeted to three destinations: the viral replication cycle, the plasma membrane and the extracellular compartment. Essential for viral replication. Required for formation of the replication complex and recruitment of other non-structural proteins to the ER-derived membrane structures. Excreted as a hexameric lipoparticle that plays a role against host immune response. Antagonizing the complement function. Binds to the host macrophages and dendritic cells. Inhibits signal transduction originating from Toll-like receptor 3 (TLR3).Disrupts the host endothelial glycocalyx layer of host pulmonary microvascular endothelial cells, inducing degradation of sialic acid and shedding of heparan sulfate proteoglycans. NS1 induces expression of sialidases, heparanase, and activates cathepsin L, which activates heparanase via enzymatic cleavage. These effects are probably linked to the endothelial hyperpermeability observed in severe dengue disease.Component of the viral RNA replication complex that functions in virion assembly and antagonizes the host immune response.Required cofactor for the serine protease function of NS3. May have membrane-destabilizing activity and form viroporins (By similarity).Displays three enzymatic activities: serine protease, NTPase and RNA helicase. NS3 serine protease, in association with NS2B, performs its autocleavage and cleaves the polyprotein at dibasic sites in the cytoplasm: C-prM, NS2A-NS2B, NS2B-NS3, NS3-NS4A, NS4A-2K and NS4B-NS5. NS3 RNA helicase binds RNA and unwinds dsRNA in the 3' to 5' direction.Regulates the ATPase activity of the NS3 helicase activity. NS4A allows NS3 helicase to conserve energy during unwinding. Plays a role in the inhibition of the host innate immune response. Interacts with host MAVS and thereby prevents the interaction between DDX58 and MAVS. In turn, IFN-beta production is impaired. Interacts with host AUP1 which mediates induction of lipophagy in host cells and facilitates production of virus progeny particles (By similarity).Functions as a signal peptide for NS4B and is required for the interferon antagonism activity of the latter.Induces the formation of ER-derived membrane vesicles where the viral replication takes place. Inhibits interferon (IFN)-induced host STAT1 phosphorylation and nuclear translocation, thereby preventing the establishment of cellular antiviral state by blocking the IFN-alpha/beta pathway.Replicates the viral (+) and (-) RNA genome, and performs the capping of genomes in the cytoplasm. NS5 methylates viral RNA cap at guanine N-7 and ribose 2'-O positions. Besides its role in RNA genome replication, also prevents the establishment of cellular antiviral state by blocking the interferon-alpha/beta (IFN-alpha/beta) signaling pathway. Inhibits host TYK2 and STAT2 phosphorylation, thereby preventing activation of JAK-STAT signaling pathway.
Domains: FtsJ (PF01728), Flavi_DEAD (PF07652), Flavi_capsid (PF01003), Flavi_glycop_C (PF02832), Flavi_glycoprot (PF00869), Flavi_M (PF01004), Flavi_NS1 (PF00948), Flavi_NS2A (PF01005), Flavi_NS2B (PF01002), Flavi_NS4A (PF01350), Flavi_NS4B (PF01349), Flavi_NS5 (PF00972), Flavi_propep (PF01570), Peptidase_S7 (PF00949)

Gene Ontology
Biological process: suppression by virus of host MAVS activity; fusion of virus membrane with host endosome membrane; viral RNA genome replication; clathrin-dependent endocytosis of virus by host cell; induction by virus of host autophagy; pore formation by virus in membrane of host cell; suppression by virus of host STAT2 activity; suppression by virus of host TYK2 activity; virion attachment to host cell; protein oligomerization; suppression by virus of host type I interferon-mediated signaling pathway
Cellular component: integral to membrane of host cell; host cell nucleus; integral to membrane; host cell endoplasmic reticulum membrane; virion membrane; viral capsid; host cell mitochondrion; viral envelope; host cell perinuclear region of cytoplasm; extracellular region
Molecular function: serine-type endopeptidase activity; ion channel activity; RNA-directed RNA polymerase activity; structural molecule activity; mRNA (nucleoside-2'-O-)-methyltransferase activity; mRNA (guanine-N7-)-methyltransferase activity; protein dimerization activity; nucleoside-triphosphatase activity; double-stranded RNA binding; RNA helicase activity; ATP binding; metal ion binding

References
PMID 14605161